EC 2.1.3.12: decarbamoylnovobiocin carbamoyltransferase

Reaction catalysed:
- descarbamoylnovobiocin + carbamoyl phosphate = novobiocin + phosphate
Comments:
- The enzyme catalyzes the last step in the biosynthesis of the aminocoumarin antibiotic novobiocin.
- The reaction is activated by ATP.
Class: Transferases (EC 2.-.-.-) > Transferring one-carbon groups (EC 2.1.-.-) > Carboxy- and carbamoyltransferases (EC 2.1.3.-)
Rhea reactions: descarbamoylnovobiocin + carbamoyl phosphate = novobiocin + phosphate (RHEA:36659)
Pathways recorded on its proteins:
- Antibiotic biosynthesis; novobiocin biosynthesis (1)

Swiss-Prot proteins (1 in 1 organisms):
- Streptomyces niveus (Streptomyces spheroides): novN (Q9L9F4)
